Tetrangomycin (cpd09149) in ModelSEED biochemistry

formula C19H14O5, charge 0, mass 322.0; SMILES CC1(O)CC(=O)c2c(ccc3c2C(=O)c2cccc(O)c2C3=O)C1; InChIKey UGEKKXLEYACFTD-UHFFFAOYSA-N

KEGG C12396

Formed in:
- H+ + 2-Decarboxytetrangomycin <=> CO2 + Tetrangomycin (rxn04484)
Consumed in:
- Tetrangomycin => H2O + Tetrangulol (rxn04485)
- Tetrangomycin => Rabelomycin (rxn04491)
- Tetrangomycin => 104-1 (rxn04492)
- Tetrangomycin => Urdamycinone B (rxn04493)